EC 2.8.3.9: butyrate-acetoacetate CoA-transferase (BRENDA)
KEGG pathways: Butanoate metabolism; Lysine degradation
MetaCyc pathways: 4-aminobutanoate degradation V; L-glutamate degradation V (via hydroxyglutarate); L-glutamate degradation XI (reductive Stickland reaction); L-lysine fermentation to acetate and butanoate; acetoacetate degradation (to acetyl CoA); acetyl-CoA fermentation to butanoate; crotonate fermentation (to acetate and cyclohexane carboxylate); gallate degradation III (anaerobic); pyruvate fermentation to acetone; succinate fermentation to butanoate
BRENDA pathways: butanoate fermentation; glutamate and glutamine metabolism; propanol degradation

Protein in Clostridium sp.: SB4 [Barker 1978]
Natural substrates and products in Clostridium sp.: butanoate + acetoacetyl-CoA <=> butanoyl-CoA + acetoacetate (lysine degradation pathway) [Barker 1978]
Substrates and products in Clostridium sp.: 3-hydroxypropanoate + acetoacetyl-CoA <=> 3-hydroxypropanoyl-CoA + acetoacetate (reaction at 8.6% the rate of butyrate) [Barker 1978]; 3-mercaptopropionate + acetoacetyl-CoA <=> 3-mercaptopropionyl-CoA + acetoacetate (reaction at 71% the rate of butyrate) [Barker 1978]; 3-methylvinylacetate + acetoacetyl-CoA <=> 3-methylvinylacetyl-CoA + acetoacetate (reaction at 44% the rate of butyrate) [Barker 1978]; 4-hydroxybutyrate + acetoacetyl-CoA <=> 4-hydroxybutanoyl-CoA + acetoacetate (reaction at 14% the rate of butyrate) [Barker 1978]; acetate + acetoacetyl-CoA <=> acetyl-CoA + acetoacetate [Barker 1978]; acetate + acetoacetyl-CoA <=> acetyl-CoA + acetoacetate (reaction at 24% the rate of butyrate) [Barker 1978]; acrylate + acetoacetyl-CoA <=> acrylyl-CoA + acetoacetate (reaction at 10% the rate of butyrate) [Barker 1978]; butanoate + acetoacetyl-CoA <=> butanoyl-CoA + acetoacetate [Barker 1978]; butanoyl-CoA + 2-methylacetoacetate <=> butanoate + 2-methylacetoacetyl-CoA (used 12% as fast as acetoacetate) [Barker 1978]; butanoyl-CoA + 3-oxohexanoate <=> butanoate + 3-oxohexanoyl-CoA (used 21% as fast as acetoacetate) [Barker 1978]; butanoyl-CoA + 3-oxopentanoate <=> butanoate + 3-oxopentanoyl-CoA (used 60% as fast as acetoacetate) [Barker 1978]; butanoyl-CoA + acetoacetate <=> butanoate + acetoacetyl-CoA [Barker 1978]; crotonate + acetoacetyl-CoA <=> crotonyl-CoA + acetoacetate (reaction at 16% the rate of butyrate) [Barker 1978]; DL-2-hydroxybutyrate + acetoacetyl-CoA <=> 2-hydroxybutyryl-CoA + acetoacetate (reaction at 19% the rate of butyrate) [Barker 1978]; DL-2-hydroxypentanoate + acetoacetyl-CoA <=> 2-hydroxypentanoyl-CoA + acetoacetate (reaction at 7.9% the rate of butyrate) [Barker 1978]; DL-3-hydroxybutyrate + acetoacetyl-CoA <=> 3-hydroxybutyryl-CoA + acetoacetate (reaction at 30% the rate of butyrate) [Barker 1978]; isobutyrate + acetoacetyl-CoA <=> isobutyryl-CoA + acetoacetate (reaction at 19% the rate of butyrate) [Barker 1978]; isopentanoate + acetoacetyl-CoA <=> isopentanoyl-CoA + acetoacetate (reaction at 8.3% the rate of butyrate) [Barker 1978]; monochloroacetate + acetoacetyl-CoA <=> monochloroacetyl-CoA + acetoacetate (reaction at 5.4% the rate of butyrate) [Barker 1978]; monofluoroacetate and hexanoate are no substrates, compounds found to be unreactive or less than 0.1% as reactive as butyrate are formate, cyanoacetate, n-heptanoate, tiglate, oxalate, malonate, succinate, citramalate, DL-alpha-hydroxyisobutyrate, 3,4-dihydroxybutyrate, alpha-ketobutyrate, 2-oxoglutarate, DL-3-aminobutyrate and 4-aminobutyrate, 3-oxo-5-aminohexanoate and triacetate are unreactive [Barker 1978]
Substrates and products in Clostridium sp.: pentanoate + acetoacetyl-CoA <=> pentanoyl-CoA + acetoacetate (reaction at 19% the rate of butyrate) [Barker 1978]; propionate + acetoacetyl-CoA <=> propionyl-CoA + acetoacetate (reaction at 21% the rate of butyrate) [Barker 1978]; vinylacetate + acetoacetyl-CoA <=> vinylacetyl-CoA + acetoacetate (best substrate) [Barker 1978]
Metals and ions in Clostridium sp.: Ca2+ (activation at 6 mM CaCl2, inhibition at higher concentrations, only with acetoacetate or acetoacetyl-CoA as substrate) [Barker 1978]; K+ (activation at 0.08 M KCl, inhibition at higher concentrations, only with acetoacetate or acetoacetyl-CoA as substrate) [Barker 1978]; Li+ (activation at 0.2 M LiCl, inhibitions at higher concentrations, only with acetoacetate or acetoacetyl-CoA as substrate) [Barker 1978]; Mg2+ (activation at 12 mM MgCl2, inhibition at higher concentrations, only with acetoacetate or acetoacetyl-CoA as substrate) [Barker 1978]; Mn2+ (activation at 1.2 mM MnCl2, inhibition at higher concentrations, only with acetoacetate or acetoacetyl-CoA as substrate) [Barker 1978]; Na+ (activation at 0.17 M NaCl, inhibition at higher concentrations, only with acetoacetate or acetoacetyl-CoA as substrate) [Barker 1978]; NH4+ (activation at 0.08 M NH4Cl, inhibition at higher concentrations, only with acetoacetate or acetoacetyl-CoA as substrate) [Barker 1978]
Activators (+) in Clostridium sp.: Tris-HCl (activation at 0.25 M, inhibition at higher concentrations, only with acetoacetate or acetoacetyl-CoA as substrate) [Barker 1978]
KM in Clostridium sp.: 0.0034 mM for acetoacetyl-CoA (pH 7.0, 25°C, cosubstrate crotonate) [Barker 1978]; 0.023 mM for butyryl-CoA (pH 7.0, 25°C, cosubstrate crotonate) [Barker 1978]; 0.034 mM for butyryl-CoA (pH 7.0, 25°C, cosubstrate acetoacetate) [Barker 1978]; 0.044 mM for butyryl-CoA (pH 6.3, 25°C, cosubstrate acetoacetate) [Barker 1978]; 0.054 mM for butyryl-CoA (pH 8.1, 25°C, cosubstrate acetoacetate 1.0 mM, 20 mM MgCl2) [Barker 1978]; 0.073 mM for butyryl-CoA (pH 8.1, 25°C, cosubstrate acetoacetate 2.0 mM, 20 mM MgCl2) [Barker 1978]; 0.083 mM for butyryl-CoA (pH 8.1, 25°C, cosubstrate acetoacetate 3.0 mM, 20 mM MgCl2) [Barker 1978]; 0.135 mM for acetyl-CoA (pH 7.0, 25°C, cosubstrate acetoacetate) [Barker 1978]; 0.167 mM for crotonyl-CoA (pH 7.0, 25°C, cosubstrate acetoacetate) [Barker 1978]; 0.205 mM for propionyl-CoA (pH 7.0, 25°C, cosubstrate acetoacetate) [Barker 1978]; 0.8 mM for Butanoate (pH 7.5, 25°C) [Barker 1978]; 1.1 mM for acetoacetate (pH 7.5, 25°C, butyryl-CoA level of 0.18 mM) [Barker 1978]; 1.4 mM for acetoacetate (pH 7.5, 25°C, butyryl-CoA level of 0.23 mM) [Barker 1978]; 1.8 mM for acetoacetate (pH 7.5, 25°C, butyryl-CoA level of 0.37 mM) [Barker 1978]; 2 mM for crotonate (pH 7.5, 25°C) [Barker 1978]; 3.2 mM for propionate (pH 7.5, 25°C) [Barker 1978]; 7 mM for pentanoate (pH 7.5, 25°C) [Barker 1978]; 14 mM for Isobutyrate (pH 7.5, 25°C) [Barker 1978]; 17 mM for Vinylacetate (pH 7.5, 25°C) [Barker 1978]; 21 mM for Isopentanoate (pH 7.5, 25°C) [Barker 1978]; 21 mM for DL-2-Hydroxypentanoate (pH 7.5, 25°C) [Barker 1978]; 24 mM for acetate (pH 7.5, 25°C) [Barker 1978]; 29 mM for 3-Mercaptopropionate (pH 7.5, 25°C) [Barker 1978]; 29 mM for Monochloroacetate (pH 7.5, 25°C) [Barker 1978]; 33 mM for 4-hydroxybuyrate (pH 7.5, 25°C) [Barker 1978]; 40 mM for Acrylate (pH 7.5, 25°C) [Barker 1978]; 42 mM for 3-Methylvinylacetate (pH 7.5, 25°C) [Barker 1978]; 44 mM for DL-3-hydroxybutyrate (pH 7.5, 25°C) [Barker 1978]; 49 mM for DL-2-hydroxybuyrate (pH 7.5, 25°C) [Barker 1978]; 250 mM for 3-hydroxypropionate (pH 7.5, 25°C) [Barker 1978]
Specific activity in Clostridium sp.: 329 µmol/min/mg [Barker 1978]
Subunits in Clostridium sp.: tetramer (2 * 23300 + 2 * 25100, 2 alpha and 2 beta subunits, SDS-PAGE) [Barker 1978]
Molecular weight in Clostridium sp.: 23300 Da (2 * 23300 + 2 * 25100, 2 alpha and 2 beta subunits, SDS-PAGE) [Barker 1978]; 25100 Da (2 * 23300 + 2 * 25100, 2 alpha and 2 beta subunits, SDS-PAGE) [Barker 1978]; 90000 Da (gel electrophoresis) [Barker 1978]; 108000 Da (gel filtration) [Barker 1978]
pH optimum in Clostridium sp.: 6.5-8 [Barker 1978]
pH range in Clostridium sp.: 4-9 (maximally active from pH 6.6 to pH 7.9) [Barker 1978]
pH stability in Clostridium sp.: 6.5-7 (1 h, at 30°C, most stable, about 20% loss of activity at pH 6.0 and 8.0) [Barker 1978]
Thermal stability in Clostridium sp.: 30 °C (1 h, in potassium phosphate buffer, pH 6.5-7.0, most stable, about 20% loss of activity at pH 6.0 and 8.0) [Barker 1978]
Stability in Clostridium sp.: purified enzyme is very stable, considerably less stable in Tris-HCl than in phosphate buffer [Barker 1978]
Storage in Clostridium sp.: -15°C 0.0062 mg/ml protein, 10 mM phosphate buffer, pH 7.0, half-life of 12 days when thawed and refrozen 5 times [Barker 1978]; -15°C, 3.1 mg protein/ml, 20 mM potassium phosphate, pH 7.0, retains full activity during storage for 1 year [Barker 1978]; 4°C, 0.0062 mg/ml protein, 10 mM phosphate buffer, pH 7.0, half-life of about 7 days [Barker 1978]

Protein in Escherichia coli: C22 [Sramek 1975a, Sramek 1975b]
Natural substrates and products in Escherichia coli: butanoate + acetoacetyl-CoA <=> butanoyl-CoA + acetoacetate [Sramek 1975b]
Substrates and products in Escherichia coli: 4-pentenoate + acetoacetyl-CoA <=> 4-pentenoyl-CoA + acetoacetate (reaction at 21% the rate of acetate) [Sramek 1975b]; acetate + acetoacetyl-CoA <=> acetyl-CoA + acetoacetate (best substrates) [Sramek 1975b]; acetyl-CoA + acetoacetate <=> acetate + acetoacetyl-CoA (best substrates) [Sramek 1975b]; butanoate + acetoacetyl-CoA <=> butanoyl-CoA + acetoacetate (reaction at 68% the rate of acetate) [Sramek 1975b]; butyrate + acetyl-CoA <=> butyryl-CoA + acetate (reaction at 56% the rate of acetoacetate, reverse reaction at 86% the rate of acetoacetyl-CoA) [Sramek 1975b]; crotonyl-CoA + acetate <=> crotonate + acetyl-CoA (reaction at 4% the rate of acetoacetylCoA) [Sramek 1975b]; DL-3-hydroxybutyrate + acetyl-CoA <=> 3-hydroxybutyryl-CoA + acetate (reaction at 9% the rate of acetoacetate) [Sramek 1975b]; epsilon-acetyl-CoA + acetoacetate <=> acetate + acetoacetyl-CoA (reaction at 1% the rate of acetylCoA) [Sramek 1975b]; formate + acetoacetyl-CoA <=> formyl-CoA + acetoacetate (reaction at 7% the rate of acetate) [Sramek 1975b]; decanoyl-CoA and succinyl-CoA cannot replace acetoacetyl-CoA, succinate, malonate and 2,3-butandienoate cannot replace acetate, 3-carbon dicarboxylic and 4-carbon dicarboxylic acids are completely inactive as substrates [Sramek 1975b]; octanoate + acetoacetyl-CoA <=> octanoyl-CoA + acetoacetate (reaction at 3% the rate of acetate) [Sramek 1975b]
Inhibitors (-) in Escherichia coli: epsilon-Acetyl-CoA [Sramek 1975a, Sramek 1975b]; NaBH4 [Sramek 1975a]; partially inactivated by acyl-CoA substrates in absence of carboxylic acid substrates [Sramek 1975b]; p-chloromercuribenzoate [Sramek 1975b]
Ki in Escherichia coli: 10.6 mM for epsilon-Acetyl-CoA [Sramek 1975a]; 10.6 mM for epsilon-Acetyl-CoA (pH 8.1, 24°C) [Sramek 1975b]
KM in Escherichia coli: 0.035 mM for acetoacetyl-CoA (pH 8.1, 25°C) [Sramek 1975a]; 0.26 mM for acetyl-CoA (pH 8.1, 25°C) [Sramek 1975a]; 0.33 mM for acetyl-CoA (pH 8.1, 24°C) [Sramek 1975b]; 6.7 mM for epsilon-Acetyl-CoA (pH 8.1, 24°C) [Sramek 1975b]
Specific activity in Escherichia coli: 117 µmol/min/mg (fraction B) [Sramek 1975b]; 160 µmol/min/mg (fraction A) [Sramek 1975b]
Localisation in Escherichia coli: membrane (membrane-associated) [Sramek 1975b]; spheroplast [Sramek 1975b]
Post-translational modification in Escherichia coli: contains no detectable carbohydrate [Sramek 1975b]
Subunits in Escherichia coli: tetramer (2 * 23000 + 2 * 26000, 2 alpha and 2 beta subunits, SDS-PAGE) [Sramek 1975a, Sramek 1975b]
Molecular weight in Escherichia coli: 23000 Da (2 * 23000 + 2 * 26000, 2 alpha and 2 beta subunits, SDS-PAGE) [Sramek 1975a, Sramek 1975b]; 26000 Da (2 * 23000 + 2 * 26000, 2 alpha and 2 beta subunits, SDS-PAGE) [Sramek 1975a, Sramek 1975b]; 97000 Da (gel filtration) [Sramek 1975a]; 97800 Da (sedimentation equilibrium centrifugation) [Sramek 1975b]; 98000 Da (SDS-PAGE) [Sramek 1975b]; 99000 Da (gel filtration) [Sramek 1975b]

Protein in Bos taurus: bovine [Emmanuel 1983]
Natural substrates and products in Bos taurus: butanoate + acetoacetyl-CoA <=> butanoyl-CoA + acetoacetate [Emmanuel 1983]
Substrates and products in Bos taurus: acetate + acetoacetyl-CoA <=> acetyl-CoA + acetoacetate [Emmanuel 1983]; propionate + acetoacetyl-CoA <=> propionyl-CoA + acetoacetate [Emmanuel 1983]
Source tissue in Bos taurus: epithelium [Emmanuel 1983]; rumen [Emmanuel 1983]
pH optimum in Bos taurus: 6.5-8 [Emmanuel 1983]
pH range in Bos taurus: active over a wide pH range [Emmanuel 1983]

Protein in Escherichia coli C22: C22 [Sramek 1975a, Sramek 1975b]
Natural substrates and products in Escherichia coli C22: butanoate + acetoacetyl-CoA <=> butanoyl-CoA + acetoacetate [Sramek 1975b]
Substrates and products in Escherichia coli C22: acetate + acetoacetyl-CoA <=> acetyl-CoA + acetoacetate (best substrates) [Sramek 1975b]; acetyl-CoA + acetoacetate <=> acetate + acetoacetyl-CoA (best substrates) [Sramek 1975b]; butanoate + acetoacetyl-CoA <=> butanoyl-CoA + acetoacetate (reaction at 68% the rate of acetate) [Sramek 1975b]; decanoyl-CoA and succinyl-CoA cannot replace acetoacetyl-CoA, succinate, malonate and 2,3-butandienoate cannot replace acetate, 3-carbon dicarboxylic and 4-carbon dicarboxylic acids are completely inactive as substrates [Sramek 1975b]

Protein in Clostridium sp. SB4: SB4 [Barker 1978]
Natural substrates and products in Clostridium sp. SB4: butanoate + acetoacetyl-CoA <=> butanoyl-CoA + acetoacetate (lysine degradation pathway) [Barker 1978]
Substrates and products in Clostridium sp. SB4: acetate + acetoacetyl-CoA <=> acetyl-CoA + acetoacetate [Barker 1978]; acetate + acetoacetyl-CoA <=> acetyl-CoA + acetoacetate (reaction at 24% the rate of butyrate) [Barker 1978]; butanoate + acetoacetyl-CoA <=> butanoyl-CoA + acetoacetate [Barker 1978]; monofluoroacetate and hexanoate are no substrates, compounds found to be unreactive or less than 0.1% as reactive as butyrate are formate, cyanoacetate, n-heptanoate, tiglate, oxalate, malonate, succinate, citramalate, DL-alpha-hydroxyisobutyrate, 3,4-dihydroxybutyrate, alpha-ketobutyrate, 2-oxoglutarate, DL-3-aminobutyrate and 4-aminobutyrate, 3-oxo-5-aminohexanoate and triacetate are unreactive [Barker 1978]

Protein in Clostridium tyrobutyricum: studied in [Yu 2015]
Substrates and products in Clostridium tyrobutyricum: acetate + acetoacetyl-CoA <=> acetyl-CoA + acetoacetate [Yu 2015]; butanoate + acetoacetyl-CoA <=> butanoyl-CoA + acetoacetate [Yu 2015]
Names used in Clostridium tyrobutyricum: ctfAB [Yu 2015]

Protein in Acetoanaerobium sticklandii: studied in [Barker 1978]
Natural substrates and products in Acetoanaerobium sticklandii: butanoate + acetoacetyl-CoA <=> butanoyl-CoA + acetoacetate [Barker 1978]

References:
[Sramek 1975a] Sramek, S.J.; Frerman, F.E. Escherichia coli coenzyme A-transferase: kinetics, catalytic pathway and structure (1975), Arch. Biochem. Biophys., 171, 27-35.
[Sramek 1975b] Sramek, S.J.; Frerman, F.E. Purification and properties of Escherichia coli coenzyme A-transferase (1975), Arch. Biochem. Biophys., 171, 14-26.
[Barker 1978] Barker, H.A.; Jemg, I.M.; Neff, N.; Robertson, J.M.; Tam, F.K.; Hosaka, S. Butyryl-CoA:acetoacetate CoA-transferase from a lysine-fermenting Clostridium (1978), J. Biol. Chem., 253, 1219-1225.
[Emmanuel 1983] Emmanuel, B.; Milligan, L.P. Butyrate:acetoacetyl-CoA transferase activity in bovine rumen epithelium (1983), Can. J. Anim. Sci., 63, 355-360.
[Yu 2015] Yu, L.; Zhao, J.; Xu, M.; Dong, J.; Varghese, S.; Yu, M.; Tang, I.; Yang, S. Metabolic engineering of Clostridium tyrobutyricum for n-butanol production: effects of CoA transferase (2015), Appl. Microbiol. Biotechnol., 99, 4917-4930.